Ortholog: acyl-CoA carboxylase subunit beta
KEGG ortholog K04104
Symbol: accD3
EC: 6.4.1.-

[Functional classification]
  KEGG Orthology (KO) > Not Included in Pathway or Brite > Unclassified: metabolism > Enzymes with EC numbers

[Genes in model organisms]
  Mycobacterium tuberculosis H37Rv: accD3

[Cross-references]
  COG: COG0825 COG0777
